TMEM216: pathway-derived functional interactions
Reactome functional interaction network. Organism: Homo sapiens.

- TMEM216 acts on [catalysis] RAB8A.
- TMEM216 is acted on by [activation] SEPTIN2.
- TMEM216 is functionally linked, without direction, to [same complex, shared input] ACTR1A, AKAP9, ALMS1, C2CD3, CDK1, CDK5RAP2, CEP131, CEP135, CEP152, CEP162, CEP164, CEP192, CEP250, CEP290, CEP41, CEP43, CEP57, CEP63, CEP70, CEP72, CEP76, CEP78, CEP83, CEP89, CETN2, CKAP5, CLASP1, CNTRL, CPAP, CSNK1D, CSNK1E, DCTN1, DCTN2, DCTN3, DYNC1H1, DYNC1I2, DYNLL1, FBF1, HAUS1, HAUS2, HAUS3, HAUS4, HAUS5, HAUS6, HAUS7, HAUS8, HSP90AA1, IQCB1, KIF24, MAPRE1, MARK4, NDE1, NEDD1, NEK2, NINL, NPHP1, NPHP4, ODF2, OFD1, PAFAH1B1, PCM1, PCNT, PLK1, PLK4, PPP2R1A, PRKACA, PRKAR2B, RAB11A, RAB3IP, RPGRIP1L, SCLT1, SDCCAG8, SFI1, SSNA1, TTBK2, TUBA1A, TUBA4A, TUBB, TUBB4A, TUBB4B, TUBG1, YWHAE, YWHAG.
- TMEM216 is functionally linked, without direction, to [same complex] AHI1, B9D1, B9D2, CC2D2A, MKS1, TCTN1, TCTN2, TCTN3, TMEM67.